Organism: Bos taurus
Type: enzyme
EC: 2.7.9.3
General function: Amino acid transport and metabolism
Specific function: Synthesizes selenophosphate from selenide and ATP.

Reactions:
Adenosine triphosphate + Hydrogen selenide + Water <=> Adenosine monophosphate + Phosphoroselenoic acid + Hydrogen phosphate

Pathways:
Selenoamino Acid Metabolism (SMP0087161)

Associated metabolites:
Selenium; Selenophosphate

Protein: Selenide, water dikinase 1 (gene SEPHS1, UniProt Q0VC82, BMDBP00614)